Curated chemical-gene interactions, Comparative Toxicogenomics Database
Organism: Chlorocebus aethiops

Effects on cell and tissue processes:
- the compound results in decreased cellular metabolic process, in Kidney, Cell Line (PMID 33495306)
- the compound results in decreased viral RNA genome replication, in Kidney, Cell Line (PMID 33495306)

Compound: plitidepsin (MeSH C098980)
